4-(2-(5,6,7,8-tetrahydro-5,5,8,8-tetramethyl-2-naphthalenyl)-1-propenyl)benzoic acid
organism not stated, Comparative Toxicogenomics Database, MeSH C038864

4-(2-(5,6,7,8-tetrahydro-5,5,8,8-tetramethyl-2-naphthalenyl)-1-propenyl)benzoic acid analog binds to protein:
- AKR1B10 (PMID 28161411)

4-(2-(5,6,7,8-tetrahydro-5,5,8,8-tetramethyl-2-naphthalenyl)-1-propenyl)benzoic acid results in increased activity of protein:
- SIRT6 (PMID 31822559)
